MNXR149390: reaction in the MetaNetX namespace

Reaction: (-)-minovincinine = (-)-tabersonine
Not balanced or not checked.
Compounds:
- (-)-minovincinine (MNXM1371976; chebi:144373), C21H27N2O3, charge 1, SMILES COC(=O)C1=C2NC3=C(C=CC=C3)[C@@]23CC[NH+]2CCC[C@@]([C@@H](C)O)(C1)[C@H]23
- (-)-tabersonine (MNXM728250; chebi:57893), C21H25N2O2, charge 1, SMILES CC[C@]12C=CC[NH+]3CC[C@@]4(C5=CC=CC=C5NC4=C(C(=O)OC)C1)[C@@H]32

The same reaction in each source database:
- KEGG R05869: Tabersonine <=> Minovincinine
